# N1x-N2y:*-C2b:C1y+C8y-C1y+C8y
KEGG reaction class RC02350 (atom-type changes at the reaction centre, the different atoms and the matched atoms)

Substrate-product pairs:
  2-Carboxy-2,3-dihydro-5,6-dihydroxyindole / Betanidin
  Amaranthin / cyclo-Dopa-glucuronylglucoside
  Betanin / cyclo-Dopa 5-O-glucoside

Reactions:
  cyclo-Dopa-glucuronylglucoside + Betalamic acid <=> Amaranthin + H2O (R08818)
  cyclo-Dopa 5-O-glucoside + Betalamic acid <=> Betanin + H2O (R08820)
  2-Carboxy-2,3-dihydro-5,6-dihydroxyindole + Betalamic acid <=> Betanidin + H2O (R08821)

Pathways:
  Betalain biosynthesis (rn00965)
  Metabolic pathways (rn01100)
  Biosynthesis of secondary metabolites (rn01110)
